iJO1366: Unassigned
Organism: Escherichia coli str. K-12 substr. MG1655
26 reactions and 34 genes.

reaction | equation | compartment | EC | gene rule | PMID
ACONIs: Aconitate isomerase (spontaneous) | Trans-Aconitate ⇌ Cis-Aconitate | cytosol | 5.3.3.7 | none (spontaneous) | -
ACONMT: Trans-aconitate methyltransferase | Trans-Aconitate + S-Adenosyl-L-methionine → E-3-carboxy-2-pentenedioate 6-methyl ester + S-Adenosyl-L-homocysteine | cytosol | 2.1.1.144 | tam [b1519] | -
ALPATE160pp: Apolipoprotein N-acyltransferase (phosphatidylethanolamine, periplasm) | Applipoprotein + Phosphatidylethanolamine (dihexadecanoyl, n-C16:0) → 2-Acyl-sn-glycero-3-phosphoethanolamine (n-C16:0) + Lipoprotein | periplasm | - | lnt [b0657] and lpp [b1677] | -
ALPATG160pp: Apolipoprotein N-acyltransferase (phosphatidylglycerol, periplasm) | Applipoprotein + Phosphatidylglycerol (dihexadecanoyl, n-C16:0) → 2-Acyl-sn-glycero-3-phosphoglycerol (n-C16:0) + Lipoprotein | periplasm | - | lnt [b0657] and lpp [b1677] | -
CAT: Catalase | 2 Hydrogen peroxide → 2 H2O + O2 | cytosol | 1.11.1.21, 1.11.1.6 | katE [b1732] or katG [b3942] | - Closed in the default model.
CBMKr: Carbamate kinase | ATP + CO2 + Ammonium ⇌ ADP + Carbamoyl phosphate + 2 H+ | cytosol | 2.7.2.2 | ybcF [b0521] or yahI [b0323] or yqeA [b2874] | -
CHOLD: Choline dehydrogenase | Choline + NAD+ → Betaine aldehyde + H+ + NADH | cytosol | 1.1.1.1 | betA [b0311] | -
BETALDHx: Betaine-aldehyde dehydrogenase | Betaine aldehyde + H2O + NAD+ → Glycine betaine + 2 H+ + NADH | cytosol | 1.2.1.8 | betB [b0312] | -
BETALDHy: Betaine-aldehyde dehydrogenase | Betaine aldehyde + H2O + NADP+ → Glycine betaine + 2 H+ + NADPH | cytosol | 1.2.1.8 | betB [b0312] | -
CYANST: Cyanide sulfurtransferase | Hydrogen cyanide + Thiosulfate → H+ + Sulfite + Thiocyanate | cytosol | 2.8.1.1 | glpE [b3425] | -
DSBAO1: DsbA protein reoxidation reaction (aerobic) | Periplasmic protein disulfide isomerase I (reduced) [periplasm] + Ubiquinone-8 [cytosol] → Periplasmic protein disulfide isomerase I (oxidized) [periplasm] + Ubiquinol-8 [cytosol] | several | - | dsbA [b3860] and dsbB [b1185] | -
DSBAO2: DsbA protein reoxidation reaction (anaerobic) | Periplasmic protein disulfide isomerase I (reduced) [periplasm] + Menaquinone 8 [cytosol] → Periplasmic protein disulfide isomerase I (oxidized) [periplasm] + Menaquinol 8 [cytosol] | several | - | dsbA [b3860] and dsbB [b1185] | -
DSBCGT: DsbC:glutathione thiotransferase | Protein disulfide isomerase II (oxidized) + 2 Reduced glutathione → Protein disulfide isomerase II (reduced) + Oxidized glutathione | periplasm | - | dsbC [b2893] | -
DSBDR: DsbD reductase | Fused thiol:disulfide interchange protein (oxidized) + Reduced thioredoxin → Fused thiol:disulfide interchange protein (reduced) + Oxidized thioredoxin | cytosol | - | (dsbD [b4136] and trxC [b2582]) or (dsbD [b4136] and trxA [b3781]) | -
DSBGGT: DsbG:glutathione thiotransferase | Periplasmic disulfide isomerase/thiol-disulphide oxidase (oxidized) + 2 Reduced glutathione → Periplasmic disulfide isomerase/thiol-disulphide oxidase (reduced) + Oxidized glutathione | periplasm | - | dsbG [b0604] | -
FLDR2: Flavodoxin reductase (NADPH) | 2 Flavodoxin semi oxidized + NADPH → 2 Flavodoxin reduced + H+ + NADP+ | cytosol | - | (fldA [b0684] and fpr [b3924]) or (fldB [b2895] and fpr [b3924]) | -
HCO3E: HCO3 equilibration reaction | CO2 + H2O ⇌ H+ + Bicarbonate | cytosol | 4.2.1.1 | can [b0126] or cynT [b0339] | -
GRXR: Glutaredoxin reductase | Glutaredoxin (oxidized) + 2 Reduced glutathione → Glutaredoxin (reduced) + Oxidized glutathione | cytosol | 1.8.4.2 | grxB [b1064] or grxC [b3610] or grxD [b1654] or grxA [b0849] | -
GTHPi: Glutathione peridoxase | 2 Reduced glutathione + Hydrogen peroxide → Oxidized glutathione + 2 H2O | cytosol | 1.11.1.9 | btuE [b1710] | -
URIC: Uricase | 2 H2O + O2 + Urate → Allantoin + CO2 + Hydrogen peroxide | cytosol | 1.7.3.3 | - | -
OXAMTC: Oxamate transcarbamoylase | Oxalureate + Phosphate → Carbamoyl phosphate + Oxamate | cytosol | 2.1.3.5 | - | -
PPTHpp: Phosphonate hydrogenase (periplasm) | H2O + Phosphonate → Hydrogen + Phosphate | periplasm | - | phoA [b0383] | -
SELNPS: Selenophosphate synthase | ATP + H2O + Selenide → AMP + Phosphate + Selenophosphate | cytosol | 2.7.9.3 | selD [b1764] | -
SPODM: Superoxide dismutase | 2 H+ + 2 Superoxide anion → Hydrogen peroxide + O2 | cytosol | 1.15.1.1 | sodA [b3908] or sodB [b1656] | - Closed in the default model.
SPODMpp: Superoxide dismutase | 2 H+ + 2 Superoxide anion → Hydrogen peroxide + O2 | periplasm | 1.15.1.1 | sodC [b1646] | - Closed in the default model.
THIORDXi: Hydrogen peroxide reductase (thioredoxin) | Hydrogen peroxide + Reduced thioredoxin → 2 H2O + Oxidized thioredoxin | cytosol | 1.11.1.15, 1.11.1.16 | (bcp [b2480] and trxA [b3781]) or (bcp [b2480] and trxC [b2582]) or btuE [b1710] | -